Homeodomain; Paired box
Organism: Homo sapiens
Source: Lambert2018, binding domain

Members (5):
- PAX2, PAX3, PAX4, PAX6, PAX7